Reaction: L-histidine [side 1] + Na(+) [side 1] + L-arginine [side 2] = L-histidine [side 2] + Na(+) [side 2] + L-arginine [side 1]
Mass and charge balanced. Transport between compartments.
Compounds:
- L-histidine (MNXM1107769; chebi:57595), C6H9N3O2, charge 0, SMILES [NH3+][C@@H](CC1=CNC=N1)C(=O)[O-]
- Na(+) (MNXM27; chebi:29101), Na, charge 1, SMILES [Na+]
- L-arginine (MNXM739527; chebi:32682), C6H15N4O2, charge 1, SMILES NC(=[NH2+])NCCC[C@H]([NH3+])C(=O)[O-]

The same reaction in each source database:
- BiGG: L-Histidine [cytosol] + Sodium [cytosol] + L-Arginine [extracellular] = L-Arginine [cytosol] + L-Histidine [extracellular] + Sodium [extracellular]
- Rhea: L-histidine(out) + L-arginine(in) + Na(+)(out) = L-histidine(in) + L-arginine(out) + Na(+)(in)
- VMH: Sodium [extracellular] + L-arginine [cytosol] + L-histidine [extracellular] => Sodium [cytosol] + L-arginine [extracellular] + L-histidine [cytosol]

Names: Transport of L-Histidine by y+LAT1 or y+LAT2 transporters in small intestine and kidney

Source identifiers: BiGG HISyLATtc, Rhea 70839, VMH HISyLATtc
MetaNetX MNXR100650
